A compound

## Properties
* Formula: C7H16NO7P
* Exact mass: 257.0664
* Mol weight: 257.18

## Reactions
* Validone 7-phosphate <=> this compound (R11238)
* this compound + NDP-1-epi-valienol <=> Validoxylamine A 7'-phosphate + NDP (R11239, EC 2.5.1.135)
* GDP-valienol + this compound <=> Validoxylamine A 7'-phosphate + GDP (R11497, EC 2.5.1.135)

## Pathways
* Acarbose and validamycin biosynthesis (map00525)
* Metabolic pathways (map01100)
* Biosynthesis of secondary metabolites (map01110)

## Modules
* Validamycin A biosynthesis, sedoheptulopyranose-7P => validamycin A (M00815)

The compound described above: Validamine 7-phosphate
KEGG compound C21216

## Cross-references
* PubChem: 315431331
